SynGO synapse annotation of Git1
GO-CAM causal activity model. Organism: Rattus norvegicus.
Rationale: Fig 2a-c GIT1 is important for maintaining GABAa receptors at surface. Literal "GIT1 knockdown neurons exhibited a significant decrease in surface GABAAR and VGAT cluster area compared to control (Figures 2A-2C), suggesting a possible role for GIT1 fig S4 a-e GIT1 is essential for inhibitory synaptic transmission Literal "Analysis of spontaneous IPSC (sIPSC) traces from these cells revealed that GIT1 or bPIX knockdown, or inhibition of PAK all caused a considerable decrease in sIPSC amplitude compared to control neurons fig 6 a-e GIT1 is essential for inhibitory synaptic transmission Literal "To further explore the impact of inhibiting the GIT1 signaling pathway, we measured the impact on miniature IPSCs (mIPSCs). We recorded mIPSCs from neurons transfected with control or GIT1 RNAi (Figures 6A-6E). Analysis of traces from these neurons showed that knockdown of GIT1 caused a significant decrease in both mIPSC amplitude and frequency, which could be rescued with RNAi resistant hGIT1, again showing the specificity of the RNAi knockdown.". Experimental description: All the experiments were done in rat cultured neurons Literal "Cultures of cortical and hippocampal neurons were prepared from E18 Sprague-Dawley rat embryos as described previously"

Annotated activities:
1. activity of Git1 [PMID 25284783]
   part of: neurotransmitter receptor localization to postsynaptic specialization membrane (occurs in GABA-ergic synapse (part of cerebral cortex)) [PMID 25284783]

Gene products: Git1